UhpBA Two Component Signal Transduction System

Organism: Escherichia coli K-12 MG1655
Source: EcoCyc 27.1

Identifier: PWY0-1492
Pathway class: Signal transduction pathways
Evidence: computational, experimental
References: PMID 3042748, 15522865

Summary:
The UhpBA two-component signal transduction system (TCS) forms part of the E. coli Uhp system which is responsible for sensing and transport of the metabolic intermediate, glucose-6-phosphate. Sensing of external glucose-6-phosphate by this system involves the two inner membrane proteins UhpC and UhpB which appear to act jointly in the signalling process [PMID 1569007, 8349544]. UhpC is thought to act as the receptor for glucose-6-phosphate and to subsequently interact with UhpB, stimulating its kinase activity and resulting in the transfer of a phosphoryl group to the soluble transcription factor UhpA. The precise nature of the interaction between UhpC and UhpB is not known. Phosphorylated UhpA binds target sequences in the uhpT promoter and induces its expression [PMID 3042748, 8999880]. The inner membrane UhpT protein can transport a variety of phosphorylated sugars including glucose-6-phosphate [PMID 2181257].

Review: [PMID 8144492]

Reaction steps:
1. sensor histidine kinase UhpB [inner membrane] + ATP [cytosol] => UhpB-N-phospho-L-histidine [inner membrane] + ADP [cytosol] (UHPB-RXN)
   no enzyme is linked to this step in the database
2. DNA-binding transcriptional activator UhpA + UhpB-N-phospho-L-histidine => DNA-binding transcriptional activator UhpA-phosphorylated + sensor histidine kinase UhpB (RXN0-6499)
   no enzyme is linked to this step in the database

Genes (2): uhpA, uhpB
